MNXR206700: reaction in the MetaNetX namespace

Reaction: acetyl-CoA + 6(S)-hydroxy-tetradeca-4E,8Z-dienoate + H(+) = CoA + (6E,8S,10Z)-8-hydroxy-3-oxohexadecadienoic acid
Mass and charge balanced.
Compounds:
- acetyl-CoA (MNXM1104266; chebi:57288), C23H34N7O17P3S, charge -4, SMILES CC(=O)SCCNC(=O)CCNC(=O)[C@H](O)C(C)(C)COP(=O)([O-])OP(=O)([O-])OC[C@H]1O[C@@H](N2C=NC3=C2N=CN=C3N)[C@H](O)[C@@H]1OP(=O)([O-])[O-]
- 6(S)-hydroxy-tetradeca-4E,8Z-dienoate (MNXM1560385; vmhM:CE5325), C14H23O3, charge -1, SMILES CCCCC/C=C\C[C@H](O)/C=C/CCC(=O)[O-]
- H(+) (MNXM1; mnx:PROTON), H, charge 1, SMILES [H+]
- CoA (MNXM727276; chebi:57287), C21H32N7O16P3S, charge -4, SMILES CC(C)(COP(=O)([O-])OP(=O)([O-])OC[C@H]1O[C@@H](N2C=NC3=C2N=CN=C3N)[C@H](O)[C@@H]1OP(=O)([O-])[O-])[C@@H](O)C(=O)NCCC(=O)NCCS
- (6E,8S,10Z)-8-hydroxy-3-oxohexadecadienoic acid (MNXM728937; hmdb:HMDB0062366), C16H26O4, charge 0, SMILES CCCCC/C=C\C[C@H](O)/C=C/CCC(=O)CC(=O)O

The same reaction in each source database:
- VMH RE3394M: Coenzyme A + 3-oxo-8(S)-hydroxy-hexadeca-6E,10Z-dienoate => Acetyl-CoA + 6(S)-hydroxy-tetradeca-4E,8Z-dienoate
